# CWF19L2
Organism: Homo sapiens

Complexes listed under this subunit:
- HT_SC_Cluster316: CWF19L2, CWF19L1, DBR1 [Compleat]